DLG4-DLGAP1-SHANK2 complex
Organism: Rattus norvegicus
Source: CORUM 5.0

Subunits:
- Dlg4
- Dlgap1
- Shank2